MNXR117803: 8,8a-deoxyoleandolide synthase

Reaction: 8,8a-Deoxyoleandolide (MNXM1103620) + 6 CO2 (MNXM13) + 6 NADP(+) (MNXM5) + 7 CoA (MNXM727276) + H2O (WATER) = acetyl-CoA (MNXM1104266) + 6 (S)-methylmalonyl-CoA (MNXM1107904) + 12 H(+) (MNXM1) + 6 NADPH (MNXM738702)
Mass and charge balanced.
Compounds:
- 8,8a-Deoxyoleandolide (MNXM1103620; chebi:29504), C20H36O6, charge 0, SMILES C[C@@H]1[C@@H](O)[C@@H](C)C[C@@H](C)C(=O)[C@H](C)[C@@H](O)[C@@H](C)[C@@H](C)OC(=O)[C@H](C)[C@H]1O
- CO2 (MNXM13; chebi:16526), CO2, charge 0, SMILES O=C=O
- NADP(+) (MNXM5; chebi:58349), C21H25N7O17P3, charge -3, SMILES NC(=O)C1=CC=C[N+]([C@@H]2O[C@H](COP(=O)([O-])OP(=O)([O-])OC[C@H]3O[C@@H](N4C=NC5=C4N=CN=C5N)[C@H](OP(=O)([O-])[O-])[C@@H]3O)[C@@H](O)[C@H]2O)=C1
- CoA (MNXM727276; chebi:57287), C21H32N7O16P3S, charge -4, SMILES CC(C)(COP(=O)([O-])OP(=O)([O-])OC[C@H]1O[C@@H](N2C=NC3=C2N=CN=C3N)[C@H](O)[C@@H]1OP(=O)([O-])[O-])[C@@H](O)C(=O)NCCC(=O)NCCS
- H2O (WATER; mnx:WATER), H2O, charge 0, SMILES [H]O[H]
- acetyl-CoA (MNXM1104266; chebi:57288), C23H34N7O17P3S, charge -4, SMILES CC(=O)SCCNC(=O)CCNC(=O)[C@H](O)C(C)(C)COP(=O)([O-])OP(=O)([O-])OC[C@H]1O[C@@H](N2C=NC3=C2N=CN=C3N)[C@H](O)[C@@H]1OP(=O)([O-])[O-]
- (S)-methylmalonyl-CoA (MNXM1107904; chebi:57327), C25H35N7O19P3S, charge -5, SMILES C[C@@H](C(=O)[O-])C(=O)SCCNC(=O)CCNC(=O)[C@H](O)C(C)(C)COP(=O)([O-])OP(=O)([O-])OC[C@H]1O[C@@H](N2C=NC3=C2N=CN=C3N)[C@H](O)[C@@H]1OP(=O)([O-])[O-]
- H(+) (MNXM1; mnx:PROTON), H, charge 1, SMILES [H+]
- NADPH (MNXM738702; chebi:57783), C21H26N7O17P3, charge -4, SMILES NC(=O)C1=CN([C@@H]2O[C@H](COP(=O)([O-])OP(=O)([O-])OC[C@H]3O[C@@H](N4C=NC5=C4N=CN=C5N)[C@H](OP(=O)([O-])[O-])[C@@H]3O)[C@@H](O)[C@H]2O)C=CC1
EC numbers: 2.3.1; 2.3.1.-

The same reaction in each source database:
- MetaCyc RXN-12914: acetyl-CoA + 6 (S)-methylmalonyl-CoA + 6 NADPH + 12 H+ => 8,8a-deoxyoleandolide + 6 CO2 + 7 coenzyme A + H2O + 6 NADP+
- ModelSEED rxn23244 (8,8a-deoxyoleandolide synthase; RXN-12914.c): 6 NADPH + Acetyl-CoA + 12 H+ + 6 D-methylmalonyl-CoA = H2O + 6 NADP + 7 CoA + 6 CO2 + 8,8a-Deoxyoleandolide
